Atp8a2 (MGI:MGI:1354710)
Organism: Mus musculus
Type: Gene Ontology causal activity model

Annotated activities:
- Atp8a2 acts causally upstream of or within neuron development (results in development of motor neuron) [mutant phenotype: PMID 1634998]
- Atp8a2 acts causally upstream of or within neuromuscular process controlling posture [mutant phenotype: PMID 1634998]
- Atp8a2 acts causally upstream of or within neuron projection development [sequence orthology: GO_REF:0000008]
- Atp8a2 acts causally upstream of or within involuntary skeletal muscle contraction [mutant phenotype: PMID 1634998]
- Atp8a2 acts causally upstream of or within eating behavior [mutant phenotype: PMID 1634998]
- Atp8a2 acts causally upstream of or within determination of adult lifespan [mutant phenotype: PMID 1634998]
- Atp8a2 acts causally upstream of or within skin development (results in development of hair) [mutant phenotype: PMID 1634998]
- Atp8a2 acts causally upstream of or within positive regulation of multicellular organism growth [mutant phenotype: PMID 1634998]
- Atp8a2 acts causally upstream of or within axonogenesis (occurs in spinal cord) [mutant phenotype: PMID 1634998]